EC 1.2.4.2: oxoglutarate dehydrogenase (succinyl-transferring) (BRENDA) (part 1 of 3)
Synonyms: 2-ketoglutarate dehydrogenase, 2-OGDH, 2-oxoglutarate decarboxylase, 2-oxoglutarate dehydrogenase, 2-oxoglutarate dehydrogenase complex, 2-oxoglutarate dehydrogenase complex E1 component, 2-oxoglutarate dehydrogenase-like protein, 2-oxoglutarate:lipoate oxidoreductase, 2OGDH, AKGDH, alpha-ketoglutarate dehydrogenase, alpha-ketoglutarate dehydrogenase multienzyme complex, alpha-ketoglutaric acid dehydrogenase, alpha-ketoglutaric dehydrogenase, alpha-KGD, alpha-KGDH, alpha-KGDHC, alpha-oxoglutarate dehydrogenase, dehydrogenase, oxoglutarate, E1 component of the 2-oxoglutarate dehydrogenase multienzyme complex, E1 subunit of the alpha-ketoglutarate dehydrogenase complex, E1k, E1o, E1o component, E1o component 2-oxoglutarate dehydrogenase complex, KDH, ketoglutaric dehydrogenase, KG dehydrogenase, KGDH, KGDHC, ODH, OdhA, OGDC, OGDH, OGDHC, OGDHL, oxoglutarate decarboxylase, oxoglutarate dehydrogenase
BRENDA pathways: acetyl CoA biosynthesis; citric acid cycle
KEGG pathways: Biosynthesis of secondary metabolites; Lysine degradation; Microbial metabolism in diverse environments; Tryptophan metabolism
MetaCyc pathways: 1-butanol autotrophic biosynthesis (engineered); 2-amino-3-carboxymuconate semialdehyde degradation to glutaryl-CoA; 2-oxoglutarate decarboxylation to succinyl-CoA; L-lysine degradation II (L-pipecolate pathway); L-lysine degradation XI; TCA cycle I (prokaryotic); TCA cycle II (plants and fungi); TCA cycle III (animals); TCA cycle VIII (Chlamydia); anaerobic energy metabolism (invertebrates, mitochondrial); photosynthetic 3-hydroxybutanoate biosynthesis (engineered); pyruvate fermentation to acetate II; pyruvate fermentation to acetate V; superpathway of glycolysis, pyruvate dehydrogenase, TCA, and glyoxylate bypass

Protein in Escherichia coli: studied in [Guest 1984, Jones 2008, Chakraborty 2020]; sucA (P0AFG3) [Frank 2007]; sucA (P0AFG3) (sucA (P0AFG3): i.e. SucA, subunit E1 of the 2-oxoglutarate dehydrogenase complex) [Baldi 2019]
Reaction and mechanism in Escherichia coli: 2-oxoglutarate + [dihydrolipoyllysine-residue succinyltransferase] lipoyllysine = [dihydrolipoyllysine-residue succinyltransferase] S-succinyldihydrolipoyllysine + CO2 (2-oxoglutarate dehydrogenase complex consists of 3 enzymes: E1 (alpha-ketoglutarate dehydrogenase, EC 1.2.4.2), E2 (dihydrolipoyl transsuccinylase, EC 2.3.1.61), E3 (dihydrolipoyl dehydrogenase, EC 1.8.1.4)) [Guest 1984]; 2-oxoglutarate + [dihydrolipoyllysine-residue succinyltransferase] lipoyllysine = [dihydrolipoyllysine-residue succinyltransferase] S-succinyldihydrolipoyllysine + CO2 (the enzyme complex catalyzes the reaction : 2-oxoglutarate + CoA + NAD+--> succinyl-CoA + CO2 + NADH, the following partial reactions are catalyzed: 1. HOOC(CH2)2COCOOH + (thiamine diphosphate)-E1--> (HOOC(CH2)2 CHOH-thiamine-diphosphate)-E1 + CO2, 2. (HOOC(CH2)2CH OH-thiamine-diphosphate)-E1 + (LipS2)-E2--> (HOOC(CH)2 CO-(SLipSH))-E2 + (thiamine-diphosphate)-E1, 3. (HOOC(CH2)2CO-(SLipSH))-E2 + HSCoA--> (Lip(SH)2)-E2 + HOOC(CH2)2CO-SCoA, 4. (Lip(SH)2)-E2 + E3-FAD--> (LipS2)-E2 + reduced E3-FAD, 5. reduced E3-FAD + NAD+--> E3-FAD + NADH) [Guest 1984]
Natural substrates and products in Escherichia coli: 2-oxoglutarate + [dihydrolipoyllysine-residue succinyltransferase] lipoyllysine -> [dihydrolipoyllysine-residue succinyltransferase] S-succinyldihydrolipoyllysine + CO2 [Chakraborty 2020, Baldi 2019]
Substrates and products in Escherichia coli: 2-oxoglutarate + lipoamide -> S-succinyldihydrolipoamide + CO2 [Guest 1984]; 2-oxoglutarate + [dihydrolipoyllysine-residue succinyltransferase] lipoyllysine -> [dihydrolipoyllysine-residue succinyltransferase] S-succinyldihydrolipoyllysine + CO2 [Frank 2007]; 2-oxo-5-hexenoic acid + 2,6-dichlorophenolindophenol -> ? [Chakraborty 2020]; 2-oxo-5-hexenoic acid + [dihydrolipoyllysine-residue succinyltransferase] lipoyllysine -> [dihydrolipoyllysine-residue succinyltransferase] S-pent-4-enoyldihydrolipoyllysine + CO2 (2-oxo-5-hexenoic acid is not a substrate for wild-type) [Chakraborty 2020]; 2-oxoglutarate + 2,6-dichlorophenolindophenol -> ? [Chakraborty 2020]; 2-oxovalerate + 2,6-dichlorophenolindophenol -> ? [Chakraborty 2020]; 2-oxovalerate + [dihydrolipoyllysine-residue succinyltransferase] lipoyllysine -> [dihydrolipoyllysine-residue succinyltransferase] S-butanoyldihydrolipoyllysine + CO2 (2-oxovalerate is not a substrate for wild-type) [Chakraborty 2020]
Cofactors in Escherichia coli: thiamine diphosphate (dependent) [Frank 2007]; thiamine diphosphate [Chakraborty 2020, Baldi 2019]
Metals and ions in Escherichia coli: Mg2+ (1 mM used in assay conditions) [Chakraborty 2020, Baldi 2019]
KM in Escherichia coli: 0.006 mM for 2-oxoglutarate (wild type enzyme, at pH 8.0 and 30°C) [Chakraborty 2020]; 0.01 mM for 2-oxovalerate (mutant E1o-H298D/E2o-H348F, pH not specified in the publication, temperature not specified in the publication) [Chakraborty 2020]; 0.01 mM for 2-oxovalerate (mutant E1o-H298D/E2o-H348Y, pH not specified in the publication, temperature not specified in the publication) [Chakraborty 2020]; 0.02 mM for 2-oxoglutarate (mutant E1o-H298D/E2o-H348Y, pH not specified in the publication, temperature not specified in the publication) [Chakraborty 2020]; 0.03 mM for 2-oxoglutarate (mutant E1o-H298D, pH not specified in the publication, temperature not specified in the publication) [Chakraborty 2020]; 0.03 mM for 2-oxoglutarate (mutant E1o-H298D/E2o-H348F, pH not specified in the publication, temperature not specified in the publication) [Chakraborty 2020]; 0.04 mM for 2-oxoglutarate (wild-type, pH not specified in the publication, temperature not specified in the publication) [Chakraborty 2020]; 0.04 mM for 2-oxoglutarate (mutant E1o-H298D/E2o-S333M, pH not specified in the publication, temperature not specified in the publication) [Chakraborty 2020]; 0.05 mM for 2-oxovalerate (mutant E1o-H298D/E2o-H348Q, pH not specified in the publication, temperature not specified in the publication) [Chakraborty 2020]; 0.07 mM for 2-oxoglutarate (mutant E1o-H298D/E2o-H348Q, pH not specified in the publication, temperature not specified in the publication) [Chakraborty 2020]; 0.08 mM for 2-oxovalerate (mutant E1o-H298D/E2o-S333M, pH not specified in the publication, temperature not specified in the publication) [Chakraborty 2020]; 0.11 mM for 2-oxo-5-hexenoic acid (mutant E1o-H298D/E2o-S333M, pH not specified in the publication, temperature not specified in the publication) [Chakraborty 2020]; 0.5 mM for 2-oxo-5-hexenoic acid (mutant E1o-H298D/E2o-H348F, pH not specified in the publication, temperature not specified in the publication) [Chakraborty 2020]; 0.73 mM for 2-oxo-5-hexenoic acid (mutant E1o-H298D/E2o-H348Y, pH not specified in the publication, temperature not specified in the publication) [Chakraborty 2020]; 1.1 mM for 2-oxo-5-hexenoic acid (mutant E1o-H298D/E2o-H348Q, pH not specified in the publication, temperature not specified in the publication) [Chakraborty 2020]; 1.87 mM for 2-oxoglutarate (mutant enzyme H298D, at pH 8.0 and 30°C) [Chakraborty 2020]; 6.62 mM for 2-oxovalerate (mutant enzyme H298D, at pH 8.0 and 30°C) [Chakraborty 2020]
KM in Escherichia coli: 8.01 mM for 2-oxo-5-hexenoic acid (wild type enzyme, at pH 8.0 and 30°C) [Chakraborty 2020]; 8.18 mM for 2-oxovalerate (wild type enzyme, at pH 8.0 and 30°C) [Chakraborty 2020]; 11.1 mM for 2-oxo-5-hexenoic acid (mutant enzyme H298D, at pH 8.0 and 30°C) [Chakraborty 2020]
kcat in Escherichia coli: 0.0595 s-1 for 2-oxo-5-hexenoic acid (wild type enzyme, at pH 8.0 and 30°C) [Chakraborty 2020]; 0.148 s-1 for 2-oxo-5-hexenoic acid (mutant enzyme H298D, at pH 8.0 and 30°C) [Chakraborty 2020]; 0.152 s-1 for 2-oxovalerate (wild type enzyme, at pH 8.0 and 30°C) [Chakraborty 2020]; 0.34 s-1 for 2-oxovalerate (mutant E1o-H298D/E2o-H348Q, pH not specified in the publication, temperature not specified in the publication) [Chakraborty 2020]; 0.38 s-1 for 2-oxovalerate (mutant E1o-H298D/E2o-S333M, pH not specified in the publication, temperature not specified in the publication) [Chakraborty 2020]; 0.48 s-1 for 2-oxovalerate (mutant enzyme H298D, at pH 8.0 and 30°C) [Chakraborty 2020]; 0.57 s-1 for 2-oxovalerate (mutant E1o-H298D/E2o-H348Y, pH not specified in the publication, temperature not specified in the publication) [Chakraborty 2020]; 0.65 s-1 for 2-oxo-5-hexenoic acid (mutant E1o-H298D/E2o-H348Q, pH not specified in the publication, temperature not specified in the publication) [Chakraborty 2020]; 0.73 s-1 for 2-oxoglutarate (mutant enzyme H298D, at pH 8.0 and 30°C) [Chakraborty 2020]; 0.81 s-1 for 2-oxovalerate (mutant E1o-H298D/E2o-H348F, pH not specified in the publication, temperature not specified in the publication) [Chakraborty 2020]; 0.86 s-1 for 2-oxo-5-hexenoic acid (mutant E1o-H298D/E2o-H348Y, pH not specified in the publication, temperature not specified in the publication) [Chakraborty 2020]; 0.99 s-1 for 2-oxo-5-hexenoic acid (mutant E1o-H298D/E2o-H348F, pH not specified in the publication, temperature not specified in the publication) [Chakraborty 2020]; 1.68 s-1 for 2-oxo-5-hexenoic acid (mutant E1o-H298D/E2o-S333M, pH not specified in the publication, temperature not specified in the publication) [Chakraborty 2020]; 2.7 s-1 for 2-oxoglutarate (wild type enzyme, at pH 8.0 and 30°C) [Chakraborty 2020]; 6.8 s-1 for 2-oxoglutarate (mutant E1o-H298D/E2o-H348Y, pH not specified in the publication, temperature not specified in the publication) [Chakraborty 2020]; 7.3 s-1 for 2-oxoglutarate (mutant E1o-H298D/E2o-H348F, pH not specified in the publication, temperature not specified in the publication) [Chakraborty 2020]; 8.4 s-1 for 2-oxoglutarate (mutant E1o-H298D/E2o-S333M, pH not specified in the publication, temperature not specified in the publication) [Chakraborty 2020]; 10.5 s-1 for 2-oxoglutarate (mutant E1o-H298D/E2o-H348Q, pH not specified in the publication, temperature not specified in the publication) [Chakraborty 2020]
kcat in Escherichia coli: 21.1 s-1 for 2-oxoglutarate (mutant E1o-H298D, pH not specified in the publication, temperature not specified in the publication) [Chakraborty 2020]; 35 s-1 for 2-oxoglutarate (wild-type, pH not specified in the publication, temperature not specified in the publication) [Chakraborty 2020]
kcat/KM in Escherichia coli: 0.0074 mM-1 s-1 for 2-oxo-5-hexenoate (wild type enzyme, at pH 8.0 and 30°C) [Chakraborty 2020]; 0.0134 mM-1 s-1 for 2-oxo-5-hexenoate (mutant enzyme H298D, at pH 8.0 and 30°C) [Chakraborty 2020]; 0.0165 mM-1 s-1 for 2-oxovalerate (wild type enzyme, at pH 8.0 and 30°C) [Chakraborty 2020]; 0.0725 mM-1 s-1 for 2-oxovalerate (mutant enzyme H298D, at pH 8.0 and 30°C) [Chakraborty 2020]; 0.39 mM-1 s-1 for 2-oxoglutarate (mutant enzyme H298D, at pH 8.0 and 30°C) [Chakraborty 2020]; 0.59 mM-1 s-1 for 2-oxo-5-hexenoic acid (mutant E1o-H298D/E2o-H348Q, pH not specified in the publication, temperature not specified in the publication) [Chakraborty 2020]; 1.17 mM-1 s-1 for 2-oxo-5-hexenoic acid (mutant E1o-H298D/E2o-H348Y, pH not specified in the publication, temperature not specified in the publication) [Chakraborty 2020]; 1.98 mM-1 s-1 for 2-oxo-5-hexenoic acid (mutant E1o-H298D/E2o-H348F, pH not specified in the publication, temperature not specified in the publication) [Chakraborty 2020]; 4.7 mM-1 s-1 for 2-oxovalerate (mutant E1o-H298D/E2o-S333M, pH not specified in the publication, temperature not specified in the publication) [Chakraborty 2020]; 6.8 mM-1 s-1 for 2-oxovalerate (mutant E1o-H298D/E2o-H348Q, pH not specified in the publication, temperature not specified in the publication) [Chakraborty 2020]; 15.3 mM-1 s-1 for 2-oxo-5-hexenoic acid (mutant E1o-H298D/E2o-S333M, pH not specified in the publication, temperature not specified in the publication) [Chakraborty 2020]; 57 mM-1 s-1 for 2-oxovalerate (mutant E1o-H298D/E2o-H348Y, pH not specified in the publication, temperature not specified in the publication) [Chakraborty 2020]; 81 mM-1 s-1 for 2-oxovalerate (mutant E1o-H298D/E2o-H348F, pH not specified in the publication, temperature not specified in the publication) [Chakraborty 2020]; 149 mM-1 s-1 for 2-oxoglutarate (mutant E1o-H298D/E2o-H348Q, pH not specified in the publication, temperature not specified in the publication) [Chakraborty 2020]; 210 mM-1 s-1 for 2-oxoglutarate (mutant E1o-H298D/E2o-S333M, pH not specified in the publication, temperature not specified in the publication) [Chakraborty 2020]; 244 mM-1 s-1 for 2-oxoglutarate (mutant E1o-H298D/E2o-H348F, pH not specified in the publication, temperature not specified in the publication) [Chakraborty 2020]; 338 mM-1 s-1 for 2-oxoglutarate (mutant E1o-H298D/E2o-H348Y, pH not specified in the publication, temperature not specified in the publication) [Chakraborty 2020]
kcat/KM in Escherichia coli: 456.6 mM-1 s-1 for 2-oxoglutarate (wild type enzyme, at pH 8.0 and 30°C) [Chakraborty 2020]; 703 mM-1 s-1 for 2-oxoglutarate (mutant E1o-H298D, pH not specified in the publication, temperature not specified in the publication) [Chakraborty 2020]; 875 mM-1 s-1 for 2-oxoglutarate (wild-type, pH not specified in the publication, temperature not specified in the publication) [Chakraborty 2020]
Specific activity in Escherichia coli: 0.0168 µmol/min/mg (wild type enzyme, with 2-oxo-5-hexenoate as substrate, at pH 8.0 and 30°C) [Chakraborty 2020]; 0.042 µmol/min/mg (mutant enzyme H298D, with 2-oxo-5-hexenoate as substrate, at pH 8.0 and 30°C) [Chakraborty 2020]; 0.0429 µmol/min/mg (wild type enzyme, with 2-oxovalerate as substrate, at pH 8.0 and 30°C) [Chakraborty 2020]; 0.135 µmol/min/mg (mutant enzyme H298D, with 2-oxovalerate as substrate, at pH 8.0 and 30°C) [Chakraborty 2020]; 0.206 µmol/min/mg (mutant enzyme H298D, with 2-oxoglutarate as substrate, at pH 8.0 and 30°C) [Chakraborty 2020]; 0.775 µmol/min/mg (wild type enzyme, with 2-oxoglutarate as substrate, at pH 8.0 and 30°C) [Chakraborty 2020]
Variants in Escherichia coli: H260A (mutant has a dramatically reduced catalytic rate) [Frank 2007]; H298A (mutant has a dramatically reduced catalytic rate) [Frank 2007]; H298D (mutation in subunit E1o, active for 2-oxovalerate in an E1o-specific assay) [Chakraborty 2020]; H298D (the mutant enzyme shows 4.4fold increased activity toward 2-oxovalerate and 1200fold decreased activity toward 2-oxoglutarate compared to the wild type enzyme) [Chakraborty 2020]; H348F (mutation in subunit Eo, leads to activity for 2-oxovalerate in the reconstituted complex with E1o-H298D) [Chakraborty 2020]; H348Q (mutation in subunit Eo, leads to activity for 2-oxovalerate in the reconstituted complex with E1o-H298D) [Chakraborty 2020]; H348Y (mutation in subunit Eo, leads to activity for 2-oxovalerate in the reconstituted complex with E1o-H298D) [Chakraborty 2020]; conversion of enzyme from a 2-oxoglutarate dehydrogenase to a 2-oxo aliphatic dehydrogenase complex by evolving the E1o and E2o components. Mutants E2o-S333M, E2o-H348F, E2o-H348Q, and E2o-H348Y show activity for 2-oxovalerate in the reconstituted complex with E1o-H298D [Chakraborty 2020]; S333M (mutation in subunit Eo, leads to activity for 2-oxovalerate in the reconstituted complex with E1o-H298D) [Chakraborty 2020]
Subunits in Escherichia coli: x * 104805, 2-oxoglutarate dehydrogenase subunit, calculation from nucleotide sequence [Guest 1984]; homodimer (x-ray crystallography) [Frank 2007]; x * 105000, calculated from amino acid sequence [Chakraborty 2020]
Molecular weight in Escherichia coli: 104805 Da (x * 104805, 2-oxoglutarate dehydrogenase subunit, calculation from nucleotide sequence) [Guest 1984]; 210000 Da (2 * 105000, SDS-PAGE) [Frank 2007]
Crystal structure in Escherichia coli: sitting drop vapour diffusion method with 12% (w/v) polyethylene glycol 4000, 50 mM sodium citrate (pH 5.6) [Frank 2007]
Cloning in Escherichia coli: expressed in Escherichia coli BL21(DE3) cells [Frank 2007]; expressed in Escherichia coli JW0715 cells [Chakraborty 2020]; expressed in Saccharomyces cerevisiae cytosol [Baldi 2019]
Purification in Escherichia coli: ammonium sulfate precipitation, HiLoad Q-Sepharose column chromatography, and Superdex S200 gel filtration [Frank 2007]; Sephacryl S-500 gel filtration [Baldi 2019]
Application in Escherichia coli: synthesis (expression of the structural genes for all three subunits of the Escherichia coli 2-oxoglutarate dehydrogenase complex in Saccharomyces cerevisiae. The Escherichia coli lipoic-acid scavenging enzyme is coexpressed to enable cytosolic lipoylation of the complex, which is required for its enzymatic activity. In vivo cytosolic activity of the complex is tested by constructing a reporter strain in which the essential metabolite 5-aminolevulinic acid can only be synthetized from cytosolic, and not mitochondrial, succinyl-CoA. In the resulting strain, complementation of 5-aminolevulinic acid auxotrophy depends on activation of the 2-oxoglutarate dehydrogenase complex by lipoic acid addition) [Baldi 2019]
Names used in Escherichia coli: 2-oxoglutarate decarboxylase (part of the 2-oxoglutarate dehydrogenase complex) [Jones 2008]; 2-oxoglutarate dehydrogenase [Jones 2008]; 2OGDH [Jones 2008]; E1o [Jones 2008]; 2-oxoglutarate decarboxylase [Frank 2007]; E1 component of the 2-oxoglutarate dehydrogenase multienzyme complex [Frank 2007]; E1o component [Frank 2007]; 2-oxoglutarate dehydrogenase complex [Chakraborty 2020]; E1o (2-oxoglutarate dehydrogenase subunit of the 2-oxoglutarate dehydrogenase complex) [Chakraborty 2020]; OGDHC [Chakraborty 2020]; alpha-ketoglutarate dehydrogenase [Baldi 2019]; alphaKGDH [Baldi 2019]; SucA [Baldi 2019]

Protein in Rattus norvegicus: studied in [Nichols 1994, Starkov 2004, Solien 2005, Bunik 2009, Bunik 2008, Graf 2009, Zakharchenko 2013, Choi 2019b]; Sprague-Dawley rats [Nulton-Persson 2003]; Dhtkd1 (Q4KLP0), Ogdh (Q5XI78) [Artiukhov 2021]
Reaction and mechanism in Rattus norvegicus: 2-oxoglutarate + [dihydrolipoyllysine-residue succinyltransferase] lipoyllysine = [dihydrolipoyllysine-residue succinyltransferase] S-succinyldihydrolipoyllysine + CO2 (the enzyme complex catalyzes the reaction : 2-oxoglutarate + CoA + NAD+--> succinyl-CoA + CO2 + NADH, the following partial reactions are catalyzed: 1. HOOC(CH2)2COCOOH + (thiamine diphosphate)-E1--> (HOOC(CH2)2 CHOH-thiamine-diphosphate)-E1 + CO2, 2. (HOOC(CH2)2CH OH-thiamine-diphosphate)-E1 + (LipS2)-E2--> (HOOC(CH)2 CO-(SLipSH))-E2 + (thiamine-diphosphate)-E1, 3. (HOOC(CH2)2CO-(SLipSH))-E2 + HSCoA--> (Lip(SH)2)-E2 + HOOC(CH2)2CO-SCoA, 4. (Lip(SH)2)-E2 + E3-FAD--> (LipS2)-E2 + reduced E3-FAD, 5. reduced E3-FAD + NAD+--> E3-FAD + NADH) [Nichols 1994]
Natural substrates and products in Rattus norvegicus: 2-oxoglutarate + [dihydrolipoyllysine-residue succinyltransferase] lipoyllysine => [dihydrolipoyllysine-residue succinyltransferase] S-succinyldihydrolipoyllysine + CO2 [Starkov 2004]; enzyme complex produces H2O2 in vivo, which is inhibited by NAD+ with the isolated enzyme complex and in mitochondria, physiological effects and regulation, overview [Starkov 2004]; the E1o component of the2-oxoglutarate dehydrogenase complex catalyses the initial, substrate-specific and irreversible stage of the overall reaction, and has the lowest catalytic activity (turnover number) among the components and as such limits the rate of the overall process [Bunik 2009]; 2-oxoglutarate + [dihydrolipoyllysine-residue succinyltransferase] lipoyllysine -> [dihydrolipoyllysine-residue succinyltransferase] S-succinyldihydrolipoyllysine + CO2 [Zakharchenko 2013, Choi 2019b, Artiukhov 2021]
Substrates and products in Rattus norvegicus: 2-oxoglutarate + lipoamide -> S-succinyldihydrolipoamide + CO2 [Nichols 1994]; 2-oxoglutarate + [dihydrolipoyllysine-residue succinyltransferase] lipoyllysine => [dihydrolipoyllysine-residue succinyltransferase] S-succinyldihydrolipoyllysine + CO2 [Nulton-Persson 2003]; 2-oxoglutarate + [dihydrolipoyllysine-residue succinyltransferase] lipoyllysine -> [dihydrolipoyllysine-residue succinyltransferase] S-succinyldihydrolipoyllysine + CO2 [Solien 2005, Bunik 2009, Bunik 2008, Graf 2009]; 2-oxoadipate + [dihydrolipoyllysine-residue succinyltransferase] lipoyllysine -> [dihydrolipoyllysine-residue succinyltransferase] S-glutaryldihydrolipoyllysine + CO2 [Artiukhov 2021]
Cofactors in Rattus norvegicus: NAD+ [Nulton-Persson 2003, Starkov 2004, Bunik 2009, Bunik 2008, Graf 2009]; thiamine diphosphate [Starkov 2004, Bunik 2009, Bunik 2008, Graf 2009, Zakharchenko 2013, Artiukhov 2021]
Metals and ions in Rattus norvegicus: Ca2+ (activates) [Nichols 1994]; Ca2+ [Starkov 2004]; Mg2+ [Starkov 2004]; Ca2+ (activation of OGDH, followed by an increase in oxygen consumption under normoxic conditions, during hypoxia accumulation of Ca2+ in mitochondria) [Solien 2005]; Ca2+ (1 mM used in assay conditions) [Artiukhov 2021]; Mg2+ (1 mM used in assay conditions) [Artiukhov 2021]
Activators (+) in Rattus norvegicus: ADP (stimulates) [Nichols 1994]; glutathione (regulation of enzyme activity by reversible glutathionylation, modulation of function by redox status) [Nulton-Persson 2003]; ADP (activates the enzyme complex for production of reactive oxygen species in absence of NAD+) [Starkov 2004]; carbonyl cyanide p-trifluoromethoxyphenylhydrazone (activates the enzyme complex for production of reactive oxygen species in absence of NAD+) [Starkov 2004]; rotenone (stimulates H2O2 production) [Starkov 2004]; thiamine diphosphate (exogenous) [Starkov 2004]; ethanol (a 3fold increase in the protein content of the E1o component 2-oxoglutarate dehydrogenase complex is observed in liver mitochondria of rats exposed to ethanol) [Bunik 2009]; potassium stabilizes the binding of thiamine diphosphate to E1o [Bunik 2009]
Inhibitors (-) in Rattus norvegicus: glutathione (regulation of enzyme activity by reversible glutathionylation, inactivation with diamide) [Nulton-Persson 2003]; treatment of mitochondria with H2O2 or tert-butylhydroperoxide leads to decreased enzyme activity due to alterations in the glutathione status, reversible inhibition in case of H2O2, irrevrsible in case of tert-butylhydroperoxide, no direct interaction and no inhibition of isolated enzyme, inhibitory mechanism, enzyme reactivation by DTT, glutathione, and the glutaredoxin system, but not by thioredoxin system [Nulton-Persson 2003]; ruthenium red (abolishes the Ca-stimulation of OGDH) [Solien 2005]; the thyil radical of the complex-bound lipoate inactivates E1o in the presence of 2-oxoglutarate, while thioredoxin prevents E1o inactivation [Bunik 2009]; succinyl phosphonate (OGDHC inhibitor competitive to 2-oxoglutarate, 0.005 mM succinyl phosphonate protects OGDHC from catalysis-induced inactivation) [Graf 2009]; adipoyl phosphonate [Artiukhov 2021]; glutaryl phosphonate [Artiukhov 2021]; succinyl phosphonate [Artiukhov 2021]
Ki in Rattus norvegicus: 0.00005 mM for adipoyl phosphonate (and 0.50, preparation from liver, pH 7, temperature not specified in the publication) [Artiukhov 2021]; 0.0014 mM for glutaryl phosphonate (and 0.0024, preparation from liver, pH 7, temperature not specified in the publication) [Artiukhov 2021]; 0.0024 mM for glutaryl phosphonate (and 0.0014, preparation from liver, pH 7, temperature not specified in the publication) [Artiukhov 2021]; 0.0038 mM for succinyl phosphonate (and 0.128, preparation from liver, pH 7, temperature not specified in the publication) [Artiukhov 2021]; 0.0038 mM for glutaryl phosphonate (preparation from heart, pH 7, temperature not specified in the publication) [Artiukhov 2021]; 0.0073 mM for glutaryl phosphonate (enzyme from liver, at pH 7.0, temperature not specified in the publication) [Artiukhov 2021]; 0.0096 mM for succinyl phosphonate (enzyme from liver, at pH 7.0, temperature not specified in the publication) [Artiukhov 2021]; 0.0096 mM for succinyl phosphonate (preparation from liver, pH 7, temperature not specified in the publication) [Artiukhov 2021]; 0.0102 mM for succinyl phosphonate (preparation from heart, pH 7, temperature not specified in the publication) [Artiukhov 2021]; 0.02 mM for succinyl phosphonate (enzyme from heart, at pH 7.0, temperature not specified in the publication) [Artiukhov 2021]; 0.02 mM for succinyl phosphonate (preparation from heart, pH 7, temperature not specified in the publication) [Artiukhov 2021]; 0.039 mM for glutaryl phosphonate (enzyme from heart, at pH 7.0, temperature not specified in the publication) [Artiukhov 2021]; 0.039 mM for glutaryl phosphonate (preparation from heart, pH 7, temperature not specified in the publication) [Artiukhov 2021]; 0.049 mM for adipoyl phosphonate (preparation from heart, pH 7, temperature not specified in the publication) [Artiukhov 2021]; 0.05 mM for adipoyl phosphonate (and 0.000050, preparation from liver, pH 7, temperature not specified in the publication) [Artiukhov 2021]; 0.073 mM for glutaryl phosphonate (preparation from liver, pH 7, temperature not specified in the publication) [Artiukhov 2021]; 0.128 mM for succinyl phosphonate (and 0.0038, preparation from liver, pH 7, temperature not specified in the publication) [Artiukhov 2021]; 0.405 mM for adipoyl phosphonate (enzyme from liver, at pH 7.0, temperature not specified in the publication) [Artiukhov 2021]; 0.405 mM for adipoyl phosphonate (preparation from liver, pH 7, temperature not specified in the publication) [Artiukhov 2021]
Ki in Rattus norvegicus: 2.487 mM for adipoyl phosphonate (enzyme from heart, at pH 7.0, temperature not specified in the publication) [Artiukhov 2021]; 2.487 mM for adipoyl phosphonate (preparation from heart, pH 7, temperature not specified in the publication) [Artiukhov 2021]
KM in Rattus norvegicus: 0.008 mM for 2-oxoadipate (preparation from liver, low affinity state, pH 7, temperature not specified in the publication) [Artiukhov 2021]; 0.27 mM for 2-oxoglutarate (enzyme from liver, at pH 7.0, temperature not specified in the publication) [Artiukhov 2021]; 0.27 mM for 2-oxoadipate (preparation from liver, pH 7, temperature not specified in the publication) [Artiukhov 2021]; 0.45 mM for 2-oxoglutarate (enzyme from heart, at pH 7.0, temperature not specified in the publication) [Artiukhov 2021]; 0.45 mM for 2-oxoadipate (preparation from heart, pH 7, temperature not specified in the publication) [Artiukhov 2021]; 0.45 mM for 2-oxoadipate (preparation from liver, low affinity state, pH 7, temperature not specified in the publication) [Artiukhov 2021]; 0.55 mM for 2-oxoadipate (preparation from heart, pH 7, temperature not specified in the publication) [Artiukhov 2021]
Function in Rattus norvegicus: malfunction (enzyme knockdown diminishes histone H4K12 succinylation) [Choi 2019b]; physiological function (isoenzymes 2-oxoglutarate dehydrogenase (OGDH) and 2-oxoadipate dehydrogenase (OADH) show a 100fold difference in their ratio in the heart and liver, but similar Michaelis saturations by 2-oxoglutarate are inherent in the enzyme preparations from these tissues. In the heart, OADH/OGDH ratio is about 0.01, and OADH possesses low-affinity sites to 2-oxoadipate. In liver preparation, OADH/OGDH ratio is about 1.6, and OADH a biphasic saturation with 2-oxoadipate) [Artiukhov 2021]
Localisation in Rattus norvegicus: mitochondrial inner membrane (associated with) [Nulton-Persson 2003]; mitochondrion (subsarcolemmal) [Nulton-Persson 2003]; mitochondrial inner membrane [Starkov 2004]; mitochondrion [Starkov 2004, Solien 2005, Bunik 2009, Bunik 2008, Graf 2009, Zakharchenko 2013, Artiukhov 2021]; nucleus [Choi 2019b]
Source tissue in Rattus norvegicus: heart [Nichols 1994, Nulton-Persson 2003, Artiukhov 2021]; commercial preparation (pure enzyme) [Nulton-Persson 2003]; brain [Starkov 2004, Bunik 2009]; liver [Solien 2005, Artiukhov 2021]; skeletal muscle [Bunik 2009]; brain (isozyme 2-oxoglutarate dehydrogenase-like protein) [Bunik 2008]; 2-oxoglutarate dehydrogenase-like protein is not detected in heart [Bunik 2008]; brain cortex [Graf 2009]; cerebellum [Graf 2009]; hippocampus [Graf 2009]; neuron (hippocampal neuron) [Graf 2009]; lymphocyte [Zakharchenko 2013]; cardiac muscle fiber [Choi 2019b]
Molecular weight in Rattus norvegicus: 117400 Da (calculated from amino acid sequence) [Bunik 2008]
pH optimum in Rattus norvegicus: 7.3 (assay at) [Nulton-Persson 2003]; 7.4 (assay at) [Starkov 2004]
Temperature optimum in Rattus norvegicus: 37 °C (assay at, H2O2 production) [Starkov 2004]
Purification in Rattus norvegicus: partially, isolation of subsarcolemmal mitochondria from heart [Nulton-Persson 2003]; poly(ethylene glycol) fractionation and Sephacryl HR300 gel filtration [Bunik 2008]; partial purification [Graf 2009]
Names used in Rattus norvegicus: alpha-ketoglutarate dehydrogenase [Nulton-Persson 2003]; KGDH [Nulton-Persson 2003]; alpha-ketoglutarate dehydrogenase multienzyme complex [Starkov 2004]; KGDHC [Starkov 2004]; 2-ketoglutarate dehydrogenase [Solien 2005]; 2-oxoglutarate dehydrogenase [Solien 2005, Artiukhov 2021]; OGDH [Solien 2005, Bunik 2008, Choi 2019b, Artiukhov 2021]; oxoglutarate dehydrogenase [Solien 2005]; E1o [Bunik 2009, Bunik 2008, Artiukhov 2021]; E1o component 2-oxoglutarate dehydrogenase complex [Bunik 2009]; OGDH (part of the 2-oxoglutarate dehydrogenase complex multienzyme system) [Bunik 2009]; 2-oxoglutarate dehydrogenase (first and rate-limiting component of the multienzyme 2-oxoglutarate dehydrogenase complex) [Bunik 2008]; 2-oxoglutarate dehydrogenase-like protein (brain-specific isozyme) [Bunik 2008]; OGDHL (brain-specific isozyme) [Bunik 2008]; 2-oxoglutarate dehydrogenase complex [Graf 2009]; OGDHC [Graf 2009]; KDH [Zakharchenko 2013]; 2-oxoadipate dehydrogenase [Artiukhov 2021]; DHTKD1 [Artiukhov 2021]; OADH [Artiukhov 2021]

References:
[Guest 1984] Guest, J.R.; Darlison, M.G.; Spencer, M.E.; Stephens, P.E. Cloning and sequence analysis of the pyruvate and 2-oxoglutarate dehydrogenase complex genes of Escherichia coli (1984), Biochem. Soc. Trans., 12, 220-223.
[Nichols 1994] Nichols, B.J.; Rigoulet, M.; Denton, R.M. Comparison of the effects of Ca2+, adenine nucleotides and pH on the kinetic properties of mitochondrial NAD+-isocitrate dehydrogenase and oxoglutarate dehydrogenase from the yeast Saccharomyces cerevisiae and rat heart (1994), Biochem. J., 303, 461-465.
[Nulton-Persson 2003] Nulton-Persson, A.C.; Starke, D.W.; Mieyal, J.J.; Szweda, L.I. Reversible inactivation of alpha-ketoglutarate dehydrogenase in response to alterations in the mitochondrial glutathione status (2003), Biochemistry, 42, 4235-4242.
[Starkov 2004] Starkov, A.A.; Fiskum, G.; Chinopoulos, C.; Lorenzo, B.J.; Browne, S.E.; Patel, M.S.; Beal, M.F. Mitochondrial alpha-ketoglutarate dehydrogenase complex generates reactive oxygen species (2004), J. Neurosci., 24, 7779-7788.
[Solien 2005] Solien, J.; Haynes, V.; Giulivi, C. Differential requirements of calcium for oxoglutarate dehydrogenase and mitochondrial nitric-oxide synthase under hypoxia: Impact on the regulation of mitochondrial oxygen consumption (2005), Comp. Biochem. Physiol. A, 142A, 111-117.
[Jones 2008] Jones, D.D.; Perham, R.N. The role of loop and beta-turn residues as structural and functional determinants for the lipoyl domain from the Escherichia coli 2-oxoglutarate dehydrogenase complex (2008), Biochem. J., 409, 357-366.
[Frank 2007] Frank, R.A.; Price, A.J.; Northrop, F.D.; Perham, R.N.; Luisi, B.F. Crystal structure of the E1 component of the Escherichia coli 2-oxoglutarate dehydrogenase multienzyme complex (2007), J. Mol. Biol., 368, 639-651.
[Bunik 2009] Bunik, V.I.; Fernie, A.R. Metabolic control exerted by the 2-oxoglutarate dehydrogenase reaction: a cross-kingdom comparison of the crossroad between energy production and nitrogen assimilation (2009), Biochem. J., 422, 405-421.
[Bunik 2008] Bunik, V.; Kaehne, T.; Degtyarev, D.; Shcherbakova, T.; Reiser, G. Novel isoenzyme of 2-oxoglutarate dehydrogenase is identified in brain, but not in heart (2008), FEBS J., 275, 4990-5006.
[Graf 2009] Graf, A.; Kabysheva, M.; Klimuk, E.; Trofimova, L.; Dunaeva, T.; ZĂ1/4ndorf, G.; Kahlert, S.; Reiser, G.; Storozhevykh, T.; Pinelis, V.; Sokolova, N.; Bunik, V. Role of 2-oxoglutarate dehydrogenase in brain pathologies involving glutamate neurotoxicity (2009), J. Mol. Catal. B, 61, 80-87.
[Zakharchenko 2013] Zakharchenko, M.; Zakharchenko, A.; Khunderyakova, N.; Tutukina, M.; Simonova, M.; Vasilieva, A.; Romanova, O.; Fedotcheva, N.; Litvinova, E.; Maevsky, E.; Zinchenko, V.; Berezhnov, A.; Morgunov, I.; Gulayev, A.; Kondrashova, M. Burst of succinate dehydrogenase and alpha-ketoglutarate dehydrogenase activity in concert with the expression of genes coding for respiratory chain proteins underlies short-term beneficial physiological stress in mitochondria (2013), Int. J. Biochem. Cell Biol., 45, 190-200.
[Chakraborty 2020] Chakraborty, J.; Nemeria, N.; Zhang, X.; Nareddy, P.; Szostak, M.; Farinas, E.; Jordan, F. Engineering 2-oxoglutarate dehydrogenase to a 2-oxo aliphatic dehydrogenase complex by optimizing consecutive components (2020), AIChE J., 66, e16769 .
[Choi 2019b] Choi, S.; Pfleger, J.; Jeon, Y.H.; Yang, Z.; He, M.; Shin, H.; Sayed, D.; Astrof, S.; Abdellatif, M. Oxoglutarate dehydrogenase and acetyl-CoA acyltransferase 2 selectively associate with H2A.Z-occupied promoters and are required for histone modifications (2019), Biochim. Biophys. Acta Gene Regul. Mech., 1862, 194436 .
[Artiukhov 2021] Artiukhov, A.; Kazantsev, A.; Lukashev, N.; Bellinzoni, M.; Bunik, V. Selective inhibition of 2-oxoglutarate and 2-oxoadipate dehydrogenases by the phosphonate analogs of their 2-oxo acid substrates (2021), Front. Chem., 8, 596187 .
[Baldi 2019] Baldi, N.; Dykstra, J.C.; Luttik, M.A.H.; Pabst, M.; Wu, L.; Benjamin, K.R.; Vente, A.; Pronk, J.T.; Mans, R. Functional expression of a bacterial alpha-ketoglutarate dehydrogenase in the cytosol of Saccharomyces cerevisiae (2019), Metab. Eng., 56, 190-197 .